aeon_models model_map1 (SBML model, repository sybila/casq-fork)

Created by CaSQ 1.3.1


Species
- LAT1/Gads/SLP-76/Vav1/Btk/slash_PLCG1/Grb2/Shc/SOS_complex: symbol csa5; levels 0-1; Reactome REACT_999; refseq NP_003020.2; refseq NP_001123512.1; KEGG hsa:6464; refseq NP_892113.4; hgnc HGNC:10840; GeneID 6464; refseq NP_001123513.1
- Ca2+slash_DAG/RASGRP1/RAS_complex: symbol csa24; levels 0-1; CHEBI:29108; UniProt O95267 RASGRP1; hgnc RASGRP1; hgnc 9878; Ensembl ENSG00000172575; refseq NM_005739; GeneID 10125
- SOS/Grb2/Shc_complex: symbol csa4; levels 0-1; Ensembl ENSG00000177885; hgnc 4566; refseq NM_002086; UniProt P62993 GRB2; hgnc GRB2; GeneID 2885; Reactome REACT_999; refseq NP_003020.2
- LAT2/Grb2Gab2_complex: symbol csa44; levels 0-1; hgnc 12749; refseq NM_014146; UniProt Q9GZY6 LAT2; hgnc LAT2; GeneID 7462; Ensembl ENSG00000086730; Ensembl ENSG00000177885; hgnc 4566
- LAT2/Grb2/Shc/SOS/H-RAS/RAF1_complex: symbol csa50; levels 0-1; hgnc 12749; refseq NM_014146; UniProt Q9GZY6 LAT2; hgnc LAT2; GeneID 7462; Ensembl ENSG00000086730; Reactome REACT_999; refseq NP_003020.2
- SOS/Grb2_complex: symbol csa3; levels 0-1; Ensembl ENSG00000177885; hgnc 4566; refseq NM_002086; UniProt P62993 GRB2; hgnc GRB2; GeneID 2885
- Ca2+slash_DAG/RASGRP1_complex: symbol csa25; levels 0-1; UniProt O95267 RASGRP1; hgnc RASGRP1; hgnc 9878; Ensembl ENSG00000172575; refseq NM_005739; GeneID 10125; CHEBI:29108
- LAT2/Grb2/Shc/SOS_complex: symbol csa48; levels 0-1; Ensembl ENSG00000177885; hgnc 4566; refseq NM_002086; UniProt P62993 GRB2; hgnc GRB2; GeneID 2885; Reactome REACT_999; refseq NP_003020.2
- PIP3/Akt_complex: symbol csa33; levels 0-1; CHEBI:16618
- LAT2/Grb2Gab2/PI3K_complex: symbol csa45; levels 0-1; hgnc 12749; refseq NM_014146; UniProt Q9GZY6 LAT2; hgnc LAT2; GeneID 7462; Ensembl ENSG00000086730; Ensembl ENSG00000177885; hgnc 4566
- IgG_complex: symbol csa43; levels 0-1
- LAT1/Gads/SLP-76/Vav1/Btk/slash_PLCG1/Grb2/Shc/SOS/H-RAS/RAF-1_complex: symbol csa17; levels 0-1; Ensembl ENSG00000132155; refseq NM_002880; hgnc RAF1; GeneID 5894; UniProt P04049 RAF1; hgnc 9829; Reactome REACT_999; refseq NP_003020.2
- Shc/Grb2_complex: symbol csa40; levels 0-1; fixed; Ensembl ENSG00000177885; hgnc 4566; refseq NM_002086; UniProt P62993 GRB2; hgnc GRB2; GeneID 2885; Reactome REACT_999; refseq NP_003020.2
- LAT1/Gads/SLP-76/Grb2/Shc/SOS_complex: symbol csa14; levels 0-1; Reactome REACT_999; refseq NP_003020.2; refseq NP_001123512.1; KEGG hsa:6464; refseq NP_892113.4; hgnc HGNC:10840; GeneID 6464; refseq NP_001123513.1
- LAT2/Grb2_complex: symbol csa31; levels 0-1; fixed; hgnc 12749; refseq NM_014146; UniProt Q9GZY6 LAT2; hgnc LAT2; GeneID 7462; Ensembl ENSG00000086730; Ensembl ENSG00000177885; hgnc 4566
- Dok1/RasGAP_complex: symbol csa39; levels 0-1; fixed; hgnc 2990; UniProt Q99704 DOK1; refseq NM_001381; hgnc DOK1; Ensembl ENSG00000115325; GeneID 1796
- LAT1/Gads/SLP-76/Vav1/Btk/slash_PLCG1/Grb2/Shc/SOS/H-RAS_complex: symbol csa16; levels 0-1; Reactome REACT_999; refseq NP_003020.2; refseq NP_001123512.1; KEGG hsa:6464; refseq NP_892113.4; hgnc HGNC:10840; GeneID 6464; refseq NP_001123513.1
- LAT1/Gads/SLP-76/Vav1/Btk/slash_PLCG1/Grb2/Shc/SOS/Rac1/PAK2_complex: symbol csa22; levels 0-1; Reactome REACT_999; refseq NP_003020.2; refseq NP_001123512.1; KEGG hsa:6464; refseq NP_892113.4; hgnc HGNC:10840; GeneID 6464; refseq NP_001123513.1
- DAG/RASGRP1/Ca2+_complex: symbol csa47; levels 0-1; UniProt O95267 RASGRP1; hgnc RASGRP1; hgnc 9878; Ensembl ENSG00000172575; refseq NM_005739; GeneID 10125; CHEBI:29108
- FcGRIIB/SHIP-1/Shc/Grb2_space_and_space_Dok1/RasGAP_complex: symbol csa41; levels 0-1; Reactome REACT_999; refseq NP_003020.2; refseq NP_001123512.1; KEGG hsa:6464; refseq NP_892113.4; hgnc HGNC:10840; GeneID 6464; refseq NP_001123513.1
- FceRI/Syk_complex_Cytosol: symbol csa12; levels 0-1
- LAT1/Gads/Vav/SLP-76/Grb2/SOS/Shc_complex: symbol csa7; levels 0-1; Ensembl ENSG00000043462; refseq NM_005565; GeneID 3937; hgnc 6529; UniProt Q13094 LCP2; hgnc LCP2; Ensembl ENSG00000177885; hgnc 4566
- Calmodulin/Calcineurin_complex: symbol csa20; levels 0-1
- LAT1/Gads/PLCG1/Vav/SLP-76/Grb2/SOS/Shc_complex: symbol csa8; levels 0-1; hgnc 9065; hgnc PLCG1; refseq NM_182811; UniProt P19174 PLCG1; GeneID 5335; Ensembl ENSG00000124181; Ensembl ENSG00000177885; hgnc 4566
- DAG/RASGRP1_complex: symbol csa46; levels 0-1; UniProt O95267 RASGRP1; hgnc RASGRP1; hgnc 9878; Ensembl ENSG00000172575; refseq NM_005739; GeneID 10125
- Jun-Fos_complex: symbol csa52; levels 0-1; hgnc 3796; Ensembl ENSG00000170345; refseq NM_005252; UniProt P01100 FOS; GeneID 2353; hgnc FOS
- Ca2+slash_DAG/RASGRP1/RAS/C-RAF_complex: symbol csa23; levels 0-1; CHEBI:29108; UniProt O95267 RASGRP1; hgnc RASGRP1; hgnc 9878; Ensembl ENSG00000172575; refseq NM_005739; GeneID 10125; Ensembl ENSG00000132155
- FceRI/Syk_complex_Cytosol_1: symbol csa11; levels 0-1; Ensembl ENSG00000165025; refseq NM_001135052; UniProt P43405 SYK; hgnc SYK; GeneID 6850; hgnc 11491
- LAT1/Gads/Grb2/Shc/SOS_complex: symbol csa6; levels 0-1; Reactome REACT_999; refseq NP_003020.2; refseq NP_001123512.1; KEGG hsa:6464; refseq NP_892113.4; hgnc HGNC:10840; GeneID 6464; refseq NP_001123513.1
- Cbp/Csk_complex: symbol csa30; levels 0-1; hgnc CSK; GeneID 1445; Ensembl ENSG00000103653; hgnc 2444; refseq NM_004383; UniProt P41240 CSK
- LAT2/Grb2/Shc/SOS/H-RAS_complex: symbol csa49; levels 0-1; hgnc 12749; refseq NM_014146; UniProt Q9GZY6 LAT2; hgnc LAT2; GeneID 7462; Ensembl ENSG00000086730; Reactome REACT_999; refseq NP_003020.2
- LAT1/Gads/SLP-76/Vav1/Btk/slash_PLCG1/Grb2/Shc/SOS/Rac1_complex: symbol csa21; levels 0-1; Reactome REACT_999; refseq NP_003020.2; refseq NP_001123512.1; KEGG hsa:6464; refseq NP_892113.4; hgnc HGNC:10840; GeneID 6464; refseq NP_001123513.1
- FcGRIIB/SHIP-1/Shc/Grb2_complex: symbol csa42; levels 0-1; Reactome REACT_999; refseq NP_003020.2; refseq NP_001123512.1; KEGG hsa:6464; refseq NP_892113.4; hgnc HGNC:10840; GeneID 6464; refseq NP_001123513.1
- I_kappa_Beta/NF-kappa_B_complex: symbol csa19; levels 0-1
- PKC_space_Theta/space_DAG_complex: symbol csa15; levels 0-1
- PIP2_simple_molecule: symbol sa89; levels 0-1; fixed; CHEBI:18348
- IP3R: symbol sa146; levels 0-1; fixed
- Ca2+_ion: symbol sa155; levels 0-1; CHEBI:29108
- Syk: symbol sa76; levels 0-1; fixed; Ensembl ENSG00000165025; refseq NM_001135052; UniProt P43405 SYK; hgnc SYK; GeneID 6850; hgnc 11491
- Ca2+space_channel: symbol sa98; levels 0-1
- Fyn_phosphorylated_palmytoylated: symbol sa242; levels 0-1; fixed; hgnc FYN; GeneID 2534; UniProt P06241 FYN; refseq NM_002037; Ensembl ENSG00000010810; hgnc 4037
- c-JUN_phosphorylated_nucleus: symbol sa343; levels 0-1
- IgG: symbol sa363; levels 0-1; fixed
- IgE: symbol sa359; levels 0-1; fixed
- PLCG1: symbol sa96; levels 0-1; fixed; hgnc 9065; hgnc PLCG1; refseq NM_182811; UniProt P19174 PLCG1; GeneID 5335; Ensembl ENSG00000124181
- Csk: symbol sa236; levels 0-1; fixed; hgnc CSK; GeneID 1445; Ensembl ENSG00000103653; hgnc 2444; refseq NM_004383; UniProt P41240 CSK
- IKK-Beta_phosphorylated: symbol sa110; levels 0-1
- SLP-76_phosphorylated: symbol sa77; levels 0-1; Ensembl ENSG00000043462; refseq NM_005565; GeneID 3937; hgnc 6529; UniProt Q13094 LCP2; hgnc LCP2
- RASGRP1: symbol sa321; levels 0-1; fixed; UniProt O95267 RASGRP1; hgnc RASGRP1; hgnc 9878; Ensembl ENSG00000172575; refseq NM_005739; GeneID 10125
- MEK2(MAP2K2)_phosphorylated: symbol sa162; levels 0-1
- Btk_phosphorylated_Cytosol: symbol sa243; levels 0-1; hgnc 1133; Ensembl ENSG00000010671; UniProt Q06187 BTK; GeneID 695; refseq NM_000061; hgnc BTK
- PAK2: symbol sa189; levels 0-1; fixed; GeneID 5062; refseq NM_002577; UniProt Q13177 PAK2; hgnc 8591; Ensembl ENSG00000180370; hgnc PAK2
- Vav1: symbol sa104; levels 0-1; fixed; GeneID 7409; hgnc 12657; refseq NM_001258206; Ensembl ENSG00000141968; UniProt P15498 VAV1; hgnc VAV1
- Lyn_phosphorylated_palmytoylated: symbol sa72; levels 0-1; hgnc 6735; refseq NM_002350; Ensembl ENSG00000254087; hgnc LYN; GeneID 4067; UniProt P07948 LYN
- I-kB_phosphorylated: symbol sa138; levels 0-1
- FceRI_phosphorylated_phosphorylated: symbol sa69; levels 0-1
- Rac1: symbol sa178; levels 0-1; fixed; GeneID 5879; hgnc RAC1; hgnc 9801; refseq NM_018890; Ensembl ENSG00000136238; UniProt P63000 RAC1
- LAT2_phosphorylated_palmytoylated: symbol sa301; levels 0-1; hgnc 12749; refseq NM_014146; UniProt Q9GZY6 LAT2; hgnc LAT2; GeneID 7462; Ensembl ENSG00000086730
- NF-kappa_B_nucleus: symbol sa141; levels 0-1
- Erk(MAPK1/3)_phosphorylated: symbol sa164; levels 0-1
- MEK1(MAP2K1)_phosphorylated: symbol sa160; levels 0-1
- Gab2_phosphorylated: symbol sa241; levels 0-1; Ensembl ENSG00000033327; hgnc 14458; GeneID 9846; UniProt Q9UQC2 GAB2; hgnc GAB2; refseq NM_080491
- SHIP-1_phosphorylated: symbol sa298; levels 0-1
- CRAC: symbol sa153; levels 0-1; fixed
- Elk1_phosphorylated: symbol sa166; levels 0-1; hgnc 3321; Ensembl ENSG00000126767; UniProt P19419 ELK1; GeneID 2002; refseq NM_005229; hgnc ELK1
- cCbl: symbol sa354; levels 0-1; fixed
- Btk_phosphorylated_Plasma_space_Membrane: symbol sa175; levels 0-1; fixed; hgnc 1133; Ensembl ENSG00000010671; UniProt Q06187 BTK; GeneID 695; refseq NM_000061; hgnc BTK
- RAF1_Cytosol: symbol sa125; levels 0-1; fixed; Ensembl ENSG00000132155; refseq NM_002880; hgnc RAF1; GeneID 5894; UniProt P04049 RAF1; hgnc 9829
- Btk: symbol sa94; levels 0-1; fixed; hgnc 1133; Ensembl ENSG00000010671; UniProt Q06187 BTK; GeneID 695; refseq NM_000061; hgnc BTK
- LAT1_phosphorylated_phosphorylated_phosphorylated_phosphorylated_palmytoylated: symbol sa67; levels 0-1
- PIP3_simple_molecule: symbol sa92; levels 0-1; CHEBI:16618
- Shc_phosphorylated: symbol sa10; levels 0-1; Reactome REACT_999; refseq NP_003020.2; refseq NP_001123512.1; KEGG hsa:6464; refseq NP_892113.4; hgnc HGNC:10840; GeneID 6464; refseq NP_001123513.1
- Bcr: symbol sa355; levels 0-1; fixed; GeneID 613; Ensembl ENSG00000186716; hgnc 1014; hgnc BCR; UniProt P11274 BCR; refseq NM_004327
- Akt: symbol sa312; levels 0-1; fixed
- H-RAS_Plasma_space_Membrane: symbol sa124; levels 0-1; fixed
- IP3_simple_molecule: symbol sa91; levels 0-1; CHEBI:16595
- c-JUN_phosphorylated_nucleus_1: symbol sa200; levels 0-1
- H-RAS_Golgi_space_Apparatus: symbol sa201; levels 0-1
- MEK4(MAP2K4)_phosphorylated: symbol sa196; levels 0-1
- Fyn_phosphorylated_phosphorylated_palmytoylated: symbol sa303; levels 0-1; hgnc FYN; GeneID 2534; UniProt P06241 FYN; refseq NM_002037; Ensembl ENSG00000010810; hgnc 4037
- NF-kappa_B_Cytosol: symbol sa140; levels 0-1
- PLCG1_phosphorylated: symbol sa97; levels 0-1; hgnc 9065; hgnc PLCG1; refseq NM_182811; UniProt P19174 PLCG1; GeneID 5335; Ensembl ENSG00000124181
- DAG_simple_molecule: symbol sa90; levels 0-1
- Fc_gamma_RIIB_phosphorylated: symbol sa274; levels 0-1
- MKK7(MAP2K7)_phosphorylated: symbol sa194; levels 0-1
- Fos_phosphorylated: symbol sa347; levels 0-1; hgnc 3796; Ensembl ENSG00000170345; refseq NM_005252; UniProt P01100 FOS; GeneID 2353; hgnc FOS
- Cbp/PAG_phosphorylated_palmytoylated: symbol sa237; levels 0-1
- JNK_phosphorylated: symbol sa198; levels 0-1
- PKC_space_Theta: symbol sa105; levels 0-1; fixed
- GRAP2: symbol sa40; levels 0-1; fixed; refseq NM_004810; hgnc GRAP2; hgnc 4563; Ensembl ENSG00000100351; UniProt O75791 GRAP2; GeneID 9402
- RAF1_Golgi_space_Apparatus: symbol sa323; levels 0-1; Ensembl ENSG00000132155; refseq NM_002880; hgnc RAF1; GeneID 5894; UniProt P04049 RAF1; hgnc 9829
- NFAT_nucleus: symbol sa145; levels 0-1
- NFAT_Cytosol: symbol sa143; levels 0-1
- PI-3K: symbol sa311; levels 0-1; fixed
- MEKK1(MAP3K1)_phosphorylated: symbol sa192; levels 0-1

Logical rules
- LAT1/Gads/SLP-76/Vav1/Btk/slash_PLCG1/Grb2/Shc/SOS_complex: level 1 if csa8 = 1 and sa243 = 1; otherwise 0
   inputs: LAT1/Gads/PLCG1/Vav/SLP-76/Grb2/SOS/Shc_complex (activates), Btk_phosphorylated_Cytosol (activates)
   References_begin: Phoshorylated Btk is recruited into the signalosome by SLP-76, recruited Btk then phosphorylates and activates PLC-γ PMID:19909365, PMID:20610546 References_end
- Ca2+slash_DAG/RASGRP1/RAS_complex: level 1 if csa25 = 1 and sa201 = 1; otherwise 0
   inputs: Ca2+slash_DAG/RASGRP1_complex (activates), H-RAS_Golgi_space_Apparatus (activates)
   RasGRP1 activates Golgi-associated Ras on this compartment. PMID:16488589
- SOS/Grb2/Shc_complex: level 1 if csa3 = 1 and sa10 = 1 and csa39 = 0; otherwise 0
   inputs: SOS/Grb2_complex (activates), Shc_phosphorylated (activates), Dok1/RasGAP_complex (inhibits)
   References_begin: Phosphorylation of Shc leads to the recruitment of Grb2 and SOS and thereby induces Ras activation (Baldari et al. 1999) PMID:19909365, PMID:10195419 References_end
- LAT2/Grb2Gab2_complex: level 1 if sa241 = 1 and csa31 = 1; otherwise 0
   inputs: Gab2_phosphorylated (activates), LAT2/Grb2_complex (activates)
- LAT2/Grb2/Shc/SOS/H-RAS/RAF1_complex: level 1 if sa125 = 1 and csa49 = 1; otherwise 0
   inputs: RAF1_Cytosol (activates), LAT2/Grb2/Shc/SOS/H-RAS_complex (activates)
- SOS/Grb2_complex: level 1 if sa355 = 1 and sa164 = 0; otherwise 0
   inputs: Erk(MAPK1/3)_phosphorylated (inhibits), Bcr (activates)
   References_begin: Grb2 constitutively interacts with SOS Recruitment of Grb2 to activated receptors and membrane localized adapters brings SOS into close proximity to its substrate and leads to Ras activation and subsequently ERK activation PMID:19909365 References_end
- Ca2+slash_DAG/RASGRP1_complex: level 1 if csa47 = 1; otherwise 0
   inputs: DAG/RASGRP1/Ca2+_complex (activates)
- LAT2/Grb2/Shc/SOS_complex: level 1 if csa4 = 1 and sa301 = 1; otherwise 0
   inputs: SOS/Grb2/Shc_complex (activates), LAT2_phosphorylated_palmytoylated (activates)
- PIP3/Akt_complex: level 1 if sa312 = 1 and sa92 = 1 and sa355 = 1; otherwise 0
   inputs: Akt (activates), PIP3_simple_molecule (activates), Bcr (activates)
- LAT2/Grb2Gab2/PI3K_complex: level 1 if csa44 = 1 and sa311 = 1; otherwise 0
   inputs: LAT2/Grb2Gab2_complex (activates), PI-3K (activates)
- IgG_complex: level 1 if sa274 = 1 and sa298 = 1; otherwise 0
   inputs: Fc_gamma_RIIB_phosphorylated (activates), SHIP-1_phosphorylated (activates)
- LAT1/Gads/SLP-76/Vav1/Btk/slash_PLCG1/Grb2/Shc/SOS/H-RAS/RAF-1_complex: level 1 if csa16 = 1 and sa125 = 1; otherwise 0
   inputs: LAT1/Gads/SLP-76/Vav1/Btk/slash_PLCG1/Grb2/Shc/SOS/H-RAS_complex (activates), RAF1_Cytosol (activates)
- LAT1/Gads/SLP-76/Grb2/Shc/SOS_complex: level 1 if csa6 = 1 and sa77 = 1; otherwise 0
   inputs: LAT1/Gads/Grb2/Shc/SOS_complex (activates), SLP-76_phosphorylated (activates)
   References_begin: Gads, in addition to binding LAT, binds SLP-76 which in turn recruits a number of other signaling proteins including PLCγ-1 (Liu et al.1999;Zhang et al.2000;Yablonsky et al.2001). PMID:20610546, PMID:11390650, PMID:10811803, PMID:10021361 References_end
- LAT1/Gads/SLP-76/Vav1/Btk/slash_PLCG1/Grb2/Shc/SOS/H-RAS_complex: level 1 if sa124 = 1 and csa5 = 1 and csa41 = 0; otherwise 0
   inputs: H-RAS_Plasma_space_Membrane (activates), LAT1/Gads/SLP-76/Vav1/Btk/slash_PLCG1/Grb2/Shc/SOS_complex (activates), FcGRIIB/SHIP-1/Shc/Grb2_space_and_space_Dok1/RasGAP_complex (inhibits)
- LAT1/Gads/SLP-76/Vav1/Btk/slash_PLCG1/Grb2/Shc/SOS/Rac1/PAK2_complex: level 1 if sa189 = 1 and csa21 = 1; otherwise 0
   inputs: PAK2 (activates), LAT1/Gads/SLP-76/Vav1/Btk/slash_PLCG1/Grb2/Shc/SOS/Rac1_complex (activates)
- DAG/RASGRP1/Ca2+_complex: level 1 if csa46 = 1 and sa155 = 1; otherwise 0
   inputs: DAG/RASGRP1_complex (activates), Ca2+_ion (activates)
- FcGRIIB/SHIP-1/Shc/Grb2_space_and_space_Dok1/RasGAP_complex: level 1 if csa39 = 1 and csa42 = 1; otherwise 0
   inputs: Dok1/RasGAP_complex (activates), FcGRIIB/SHIP-1/Shc/Grb2_complex (activates)
- FceRI/Syk_complex_Cytosol: level 1 if sa69 = 1 and sa76 = 1; otherwise 0
   inputs: FceRI_phosphorylated_phosphorylated (activates), Syk (activates)
   References_begin: Syk is recruited to the FcεRI References_end
- LAT1/Gads/Vav/SLP-76/Grb2/SOS/Shc_complex: level 1 if sa104 = 1 and csa14 = 1; otherwise 0
   inputs: Vav1 (activates), LAT1/Gads/SLP-76/Grb2/Shc/SOS_complex (activates)
   References_begin: Vav1 is recruited into the signalosome via SLP-76 SLP-76 recruitment of Vav1- important also for stabilizing the recruitment and activation of PLCγ-1 and the regulation of Ca2+ responses PMID:19909365, PMID:20610546 References_end
- Calmodulin/Calcineurin_complex: level 1 if sa155 = 1 and sa155 = 1; otherwise 0
   inputs: Ca2+_ion (activates)
- LAT1/Gads/PLCG1/Vav/SLP-76/Grb2/SOS/Shc_complex: level 1 if csa7 = 1 and sa96 = 1; otherwise 0
   inputs: LAT1/Gads/Vav/SLP-76/Grb2/SOS/Shc_complex (activates), PLCG1 (activates)
   References_begin: Y783 is phosphorylated before LAT Y132, suggesting that PLCγ-1 associates with the Gads/SLP-76/Itk complex before binding to pY132 (Houtman et al.2005) PLCγ-1, Grb2 and Gads bind directly to LAT phosphotyrosine motifs . PLCγ-1 association with LAT is stabilized by Gads binding to LAT (Zhu et al.2003). PLCγ-1 stabilizes the binding of Grb2 to LAT1 (Hartgroves et al. 2003). PMID:20610546, PMID:12496416, PMID:12646565, PMID:16081816 References_end
- DAG/RASGRP1_complex: level 1 if sa321 = 1 and sa90 = 1; otherwise 0
   inputs: RASGRP1 (activates), DAG_simple_molecule (activates)
- Jun-Fos_complex: level 1 if sa347 = 1 and sa200 = 1; otherwise 0
   inputs: Fos_phosphorylated (activates), c-JUN_phosphorylated_nucleus_1 (activates)
- Ca2+slash_DAG/RASGRP1/RAS/C-RAF_complex: level 1 if csa24 = 1 and sa323 = 1; otherwise 0
   inputs: Ca2+slash_DAG/RASGRP1/RAS_complex (activates), RAF1_Golgi_space_Apparatus (activates)
- FceRI/Syk_complex_Cytosol_1: level 1 if csa12 = 1 and sa164 = 1 and sa354 = 0 or csa12 = 1 and sa72 = 1; otherwise 0
   inputs: FceRI/Syk_complex_Cytosol (activates), Erk(MAPK1/3)_phosphorylated (activates), cCbl (inhibits), Lyn_phosphorylated_palmytoylated (activates)
   References_begin: Syk is autophosphorylated PMID: References_end References_begin: Lyn phosphorylates Syk, on the lipid rafts PMID:19909635 References_end
- LAT1/Gads/Grb2/Shc/SOS_complex: level 1 if sa67 = 1 and csa4 = 1 or sa67 = 1 and sa40 = 1; otherwise 0
   inputs: LAT1_phosphorylated_phosphorylated_phosphorylated_phosphorylated_palmytoylated (activates), SOS/Grb2/Shc_complex (activates), GRAP2 (activates)
   PMID 1234567
   References_begin: Grb2, Gads and Grap (T-cells) potentially bind phosphorylated LAT at Y171,Y191,Y226 (Wange 2000). PMID:20610546, PMID:11752630 References_end
- Cbp/Csk_complex: level 1 if sa237 = 1 and sa236 = 1; otherwise 0
   inputs: Cbp/PAG_phosphorylated_palmytoylated (activates), Csk (activates)
- LAT2/Grb2/Shc/SOS/H-RAS_complex: level 1 if sa124 = 1 and csa48 = 1 and csa41 = 0; otherwise 0
   inputs: H-RAS_Plasma_space_Membrane (activates), LAT2/Grb2/Shc/SOS_complex (activates), FcGRIIB/SHIP-1/Shc/Grb2_space_and_space_Dok1/RasGAP_complex (inhibits)
- LAT1/Gads/SLP-76/Vav1/Btk/slash_PLCG1/Grb2/Shc/SOS/Rac1_complex: level 1 if sa178 = 1 and csa5 = 1; otherwise 0
   inputs: Rac1 (activates), LAT1/Gads/SLP-76/Vav1/Btk/slash_PLCG1/Grb2/Shc/SOS_complex (activates)
- FcGRIIB/SHIP-1/Shc/Grb2_complex: level 1 if csa40 = 1 and csa43 = 1; otherwise 0
   inputs: Shc/Grb2_complex (activates), IgG_complex (activates)
- I_kappa_Beta/NF-kappa_B_complex: level 1 if sa110 = 1; otherwise 0
   inputs: IKK-Beta_phosphorylated (activates)
- PKC_space_Theta/space_DAG_complex: level 1 if sa90 = 1 and sa105 = 1; otherwise 0
   inputs: DAG_simple_molecule (activates), PKC_space_Theta (activates)
- Ca2+_ion: level 1 if sa153 = 1 or sa98 = 1; otherwise 0
   inputs: CRAC (activates), Ca2+space_channel (activates)
- Ca2+space_channel: level 1 if sa98 = 1 and sa91 = 1; otherwise 0
   inputs: Ca2+space_channel (activates), IP3_simple_molecule (activates)
- c-JUN_phosphorylated_nucleus: level 1 if sa200 = 1; otherwise 0
   inputs: c-JUN_phosphorylated_nucleus_1 (activates)
- IKK-Beta_phosphorylated: level 1 if csa15 = 1; otherwise 0
   inputs: PKC_space_Theta/space_DAG_complex (activates)
- SLP-76_phosphorylated: level 1 if csa11 = 1; otherwise 0
   inputs: FceRI/Syk_complex_Cytosol_1 (activates)
   References_begin: SLP-76 is phosphorylated and thus activated by a Lyn mediated Syk dependent manner PMID:19909365, PMID:20610546 References_end
- MEK2(MAP2K2)_phosphorylated: level 1 if csa17 = 1; otherwise 0
   inputs: LAT1/Gads/SLP-76/Vav1/Btk/slash_PLCG1/Grb2/Shc/SOS/H-RAS/RAF-1_complex (activates)
- Btk_phosphorylated_Cytosol: level 1 if sa94 = 1 and sa242 = 1 or sa94 = 1 and csa11 = 1; otherwise 0
   inputs: Btk (activates), Fyn_phosphorylated_palmytoylated (activates), FceRI/Syk_complex_Cytosol_1 (activates)
   Kinase References_begin: Btk is phosphorylated and thus activated in a Syk dependent manner References_end
- Lyn_phosphorylated_palmytoylated: level 1 if sa354 = 0; otherwise 0
   inputs: cCbl (inhibits)
   References_begin: Lyn is phosphorylated on the lipid rafts PMID:9020144, PMID:12670955 References_end
- I-kB_phosphorylated: level 1 if csa19 = 1; otherwise 0
   inputs: I_kappa_Beta/NF-kappa_B_complex (activates)
- FceRI_phosphorylated_phosphorylated: level 1 if sa72 = 1; otherwise 0
   inputs: Lyn_phosphorylated_palmytoylated (activates)
- LAT2_phosphorylated_palmytoylated: level 1 if csa11 = 1 or sa72 = 1; otherwise 0
   inputs: FceRI/Syk_complex_Cytosol_1 (activates), Lyn_phosphorylated_palmytoylated (activates)
- NF-kappa_B_nucleus: level 1 if sa140 = 1; otherwise 0
   inputs: NF-kappa_B_Cytosol (activates)
- Erk(MAPK1/3)_phosphorylated: level 1 if sa160 = 1 and sa162 = 1; otherwise 0
   inputs: MEK1(MAP2K1)_phosphorylated (activates), MEK2(MAP2K2)_phosphorylated (activates)
- MEK1(MAP2K1)_phosphorylated: level 1 if csa17 = 1; otherwise 0
   inputs: LAT1/Gads/SLP-76/Vav1/Btk/slash_PLCG1/Grb2/Shc/SOS/H-RAS/RAF-1_complex (activates)
- Gab2_phosphorylated: level 1 if sa242 = 1; otherwise 0
   inputs: Fyn_phosphorylated_palmytoylated (activates)
- SHIP-1_phosphorylated: level 1 if sa72 = 1; otherwise 0
   inputs: Lyn_phosphorylated_palmytoylated (activates)
- Elk1_phosphorylated: level 1 if sa164 = 1 or sa200 = 1 or sa198 = 1; otherwise 0
   inputs: Erk(MAPK1/3)_phosphorylated (activates), c-JUN_phosphorylated_nucleus_1 (activates), JNK_phosphorylated (activates)
- LAT1_phosphorylated_phosphorylated_phosphorylated_phosphorylated_palmytoylated: level 1 if csa11 = 1; otherwise 0
   inputs: FceRI/Syk_complex_Cytosol_1 (activates)
   References_begin: LAT1 is phosphorylated on the lipid rafts in a Syk mediated manner PMID:19909365 References_end
- PIP3_simple_molecule: level 1 if sa89 = 1 and csa45 = 1 and csa41 = 0; otherwise 0
   inputs: PIP2_simple_molecule (activates), LAT2/Grb2Gab2/PI3K_complex (activates), FcGRIIB/SHIP-1/Shc/Grb2_space_and_space_Dok1/RasGAP_complex (inhibits)
- Shc_phosphorylated: level 1 if sa72 = 1 or csa11 = 1; otherwise 0
   inputs: Lyn_phosphorylated_palmytoylated (activates), FceRI/Syk_complex_Cytosol_1 (activates)
   References_begin: Shc and SOS associate with LAT1/2 via Grb2 Shc also associates with ITAMs of FcεRI and becomes tyrosine phosphorylated in a Syk dependent manner Phosphorylation of Shc leads to the recruitment of Grb2 and SOS and thereby induces Ras activation (Baldari et al. 1999) PMID:19909365, PMID10195419 References_end
- IP3_simple_molecule: level 1 if (sa97 = 1 or csa5 = 1) and sa89 = 1 or sa91 = 1; otherwise 0
   inputs: PIP2_simple_molecule (activates), PLCG1_phosphorylated (activates), LAT1/Gads/SLP-76/Vav1/Btk/slash_PLCG1/Grb2/Shc/SOS_complex (activates), IP3_simple_molecule (activates)
- c-JUN_phosphorylated_nucleus_1: level 1 if sa198 = 1; otherwise 0
   inputs: JNK_phosphorylated (activates)
- H-RAS_Golgi_space_Apparatus: level 1 if sa124 = 1; otherwise 0
   inputs: H-RAS_Plasma_space_Membrane (activates)
- MEK4(MAP2K4)_phosphorylated: level 1 if sa192 = 1; otherwise 0
   inputs: MEKK1(MAP3K1)_phosphorylated (activates)
- Fyn_phosphorylated_phosphorylated_palmytoylated: level 1 if sa242 = 1 and csa30 = 1; otherwise 0
   inputs: Fyn_phosphorylated_palmytoylated (activates), Cbp/Csk_complex (activates)
- NF-kappa_B_Cytosol: level 1 if csa19 = 1; otherwise 0
   inputs: I_kappa_Beta/NF-kappa_B_complex (activates)
- PLCG1_phosphorylated: level 1 if sa96 = 1 and sa243 = 1; otherwise 0
   inputs: PLCG1 (activates), Btk_phosphorylated_Cytosol (activates)
- DAG_simple_molecule: level 1 if (sa97 = 1 or csa5 = 1) and sa89 = 1; otherwise 0
   inputs: PIP2_simple_molecule (activates), PLCG1_phosphorylated (activates), LAT1/Gads/SLP-76/Vav1/Btk/slash_PLCG1/Grb2/Shc/SOS_complex (activates)
- Fc_gamma_RIIB_phosphorylated: level 1 if sa72 = 1; otherwise 0
   inputs: Lyn_phosphorylated_palmytoylated (activates)
- MKK7(MAP2K7)_phosphorylated: level 1 if sa192 = 1; otherwise 0
   inputs: MEKK1(MAP3K1)_phosphorylated (activates)
- Fos_phosphorylated: level 1 if sa164 = 1; otherwise 0
   inputs: Erk(MAPK1/3)_phosphorylated (activates)
- Cbp/PAG_phosphorylated_palmytoylated: level 1 if sa72 = 1; otherwise 0
   inputs: Lyn_phosphorylated_palmytoylated (activates)
- JNK_phosphorylated: level 1 if sa194 = 1 and sa196 = 1; otherwise 0
   inputs: MKK7(MAP2K7)_phosphorylated (activates), MEK4(MAP2K4)_phosphorylated (activates)
- RAF1_Golgi_space_Apparatus: level 1 if sa125 = 1; otherwise 0
   inputs: RAF1_Cytosol (activates)
- NFAT_nucleus: level 1 if sa143 = 1; otherwise 0
   inputs: NFAT_Cytosol (activates)
- NFAT_Cytosol: level 1 if csa20 = 1; otherwise 0
   inputs: Calmodulin/Calcineurin_complex (activates)
- MEKK1(MAP3K1)_phosphorylated: level 1 if csa22 = 1; otherwise 0
   inputs: LAT1/Gads/SLP-76/Vav1/Btk/slash_PLCG1/Grb2/Shc/SOS/Rac1/PAK2_complex (activates)